Pathway figure: Advances in Fungal Phenaloenones—Natural Metabolites with Great Promise: Biosynthesis, Bioactivities, and an In Silico Evaluation of Their Potential as Human Glucose Transporter 1 Inhibitors
Paper: Advances in Fungal Phenaloenones—Natural Metabolites with Great Promise: Biosynthesis, Bioactivities, and an In Silico Evaluation of Their Potential as Human Glucose Transporter 1 Inhibitors. Sabrin R. M. Ibrahim, et al. Molecules. 2022 Oct;27(20):6797. PMC9608606, S1

Caption: Biosynthetic pathway of compounds 37, 44–47, 85, 90, 99, 111, 113, and 115 [,].
